Reaction: 4 malonyl-CoA (MNXM1106093) + 4 (E)-caffeoyl-CoA (MNXM1369521) = 3 trans-2',3,4,4',6'-pentahydroxychalcone (MNXM1371364) + 3 CO2 (MNXM13) + 8 CoA (MNXM727276)
Not balanced or not checked.
Compounds:
- malonyl-CoA (MNXM1106093; chebi:57384), C24H33N7O19P3S, charge -5, SMILES CC(C)(COP(=O)([O-])OP(=O)([O-])OC[C@H]1O[C@@H](N2C=NC3=C2N=CN=C3N)[C@H](O)[C@@H]1OP(=O)([O-])[O-])[C@@H](O)C(=O)NCCC(=O)NCCSC(=O)CC(=O)[O-]
- (E)-caffeoyl-CoA (MNXM1369521; chebi:87136), C30H38N7O19P3S, charge -4, SMILES CC(C)(COP(=O)([O-])OP(=O)([O-])OC[C@H]1O[C@@H](N2C=NC3=C2N=CN=C3N)[C@H](O)[C@@H]1OP(=O)([O-])[O-])[C@@H](O)C(=O)NCCC(=O)NCCSC(=O)/C=C/C1=CC=C(O)C(O)=C1
- trans-2',3,4,4',6'-pentahydroxychalcone (MNXM1371364; chebi:48967), C15H12O6, charge 0, SMILES O=C(/C=C/C1=CC=C(O)C(O)=C1)C1=C(O)C=C(O)C=C1O
- CO2 (MNXM13; chebi:16526), CO2, charge 0, SMILES O=C=O
- CoA (MNXM727276; chebi:57287), C21H32N7O16P3S, charge -4, SMILES CC(C)(COP(=O)([O-])OP(=O)([O-])OC[C@H]1O[C@@H](N2C=NC3=C2N=CN=C3N)[C@H](O)[C@@H]1OP(=O)([O-])[O-])[C@@H](O)C(=O)NCCC(=O)NCCS

The same reaction in each source database:
- ModelSEED: 5 H+ + 4 Malonyl-CoA + 4 Caffeoyl-CoA = 8 CoA + 3 CO2 + 3 Eriodictyol chalcone

Names: R_malonyl_CoA_caffeoyl_CoA_malonyltransferase__cyclizing_; R_R07988_c; R_malonyl_CoA_caffeoyl_CoA_malonyltransferase_cyclizing_

Source identifiers: ModelSEED rxn31541
MetaNetX MNXR179877
